(2E)-3-methyl-4,6-dioxohept-2-enedioate (cpd31856) in ModelSEED biochemistry

formula C8H6O6, charge -2, mass 198.132; SMILES C/C(=C\C(=O)[O-])C(=O)CC(=O)C(=O)[O-]; InChIKey JOAPNSZVZABVIR-DUXPYHPUSA-L

MetaCyc CPD-18273

Formed in:
- O2 + 4-methylgentisate => H+ + (2E)-3-methyl-4,6-dioxohept-2-enedioate (rxn45505)
Consumed in:
- H2O + (2E)-3-methyl-4,6-dioxohept-2-enedioate => Pyruvate + H+ + Citraconate (rxn47552)